WATME-specific immunotherapy for obesity-induced type 2 diabetes (T2D)
Immunotherapy targeting the obese white adipose tissue microenvironment: Focus on non-communicable diseases. Lia Priscilla, et al. Bioact Mater. 2024 May;35(NA). PMC10884763, F4

Schematic diagram of WATME-specific immunotherapy for obesity-induced type 2 diabetes (T2D). Inflammation in obese WATME plays a crucial role in the development of insulin resistance which leads to the development of obesity-induced T2D. These are mediated by the inflammatory signaling pathways, enzymes, and senescent cells. Several WATME-specific immunotherapies targeting those have been discovered. Some examples of these WATME-specific immunotherapies are Sulforaphane, Formononetin, SZ-A, coffee silver skin and husk

Text mining of the figure suggests these Homo sapiens genes: CISH, JAK1, JAK2, JAK3, TYK2, SOAT1, STAT1, STAT2, STAT3, STAT4, STAT6, STAT5A, STAT5B, MAPK8, MAPK9, MAPK10, EPHB2, MAPK1, MAPK3, MAPK11, MAPK12, MAPK13, MAPK14, AGTR1, DPP4, SLC5A2
